Organism: Salmonella newport (strain SL254)

Sub-pathway: CTP from cytidine
Step 1 of 3: Uridine kinase, gene udk (SNSL254_A2305), UniProt B4SXV3, EC 2.7.1.48
  uridine + ATP = UMP + ADP + H(+) [RHEA:16825]
  cytidine + ATP = CMP + ADP + H(+) [RHEA:24674]
  Location: Cytoplasm
  Evidence for the pathway: by sequence model

Pathway: CTP biosynthesis via salvage pathway (pyrimidine metabolism) in Salmonella newport (strain SL254).
